RHEA:31959: 9beta-pimara-7,15-dien-19-ol + reduced [NADPH--hemoprotein reductase] + O2 = 9beta-pimara-7,15-dien-19-al + oxidized [NADPH--hemoprotein reductase] + 2 H2O + H(+)

Participants:
- 9beta-pimara-7,15-dien-19-ol [9β-pimara-7,15-dien-19-ol]: CHEBI:63656; formula C20H32O, charge 0; SMILES C=C[C@]1(C)CC[C@@H]2C(=CC[C@H]3[C@@](C)(CO)CCC[C@]23C)C1
- reduced [NADPH--hemoprotein reductase]: GENERIC:11964; reactive part FMNH2 (CHEBI:57618)
- O2 [dioxygen]: CHEBI:15379; formula O2, charge 0; SMILES O=O
- 9beta-pimara-7,15-dien-19-al [9β-pimara-7,15-dien-19-al]: CHEBI:63658; formula C20H30O, charge 0; SMILES C=C[C@]1(C)CC[C@@H]2C(=CC[C@@H]3[C@]2(C)CCC[C@]3(C)C=O)C1
- oxidized [NADPH--hemoprotein reductase]: GENERIC:11965; reactive part FMN (CHEBI:58210)
- H(+) [hydron]: CHEBI:15378; formula H, charge 1; SMILES [H+]
- 2 x H2O [water]: CHEBI:15377; formula H2O, charge 0; SMILES O
Reaction SMILES (left to right): [H][C@@]12C/C=C3/C[C@](C)(C=C)CC[C@@]3([H])[C@@]1(C)CCC[C@]2(C)CO.CC1=C(C)C=C2C(=C1)NC1=C(NC(=O)NC1=O)N2C[C@H](O)[C@H](O)[C@H](O)COP(=O)([O-])[O-].O=O>>[H][C@@]12C/C=C3/C[C@](C)(C=C)CC[C@@]3([H])[C@@]1(C)CCC[C@]2(C)C=O.CC1=C(C)C=C2C(=C1)/N=C1/C(=O)[N-]C(=O)N=C1N2C[C@H](O)[C@H](O)[C@H](O)COP(=O)([O-])[O-].[H]O[H].[H]O[H].[H+]
Status: approved, chemically balanced.
Cross-references: MetaCyc RXN-12881; KEGG R09863
Comment: RHEA:31959 part of RHEA:31951.

Literature: PMID:21175892
